Organism: Oryza sativa
Source: GreenCells
Tissue: tissue not stated

Published markers (1):
- LOC_Os02g08100: 4CL3; https://doi.org/10.1016/j.jgg.2021.06.019

Cell type: Procambium, tissue not stated
